MNXR185912: reaction in the MetaNetX namespace

Reaction: ambiguine H (MNXM1100471) + diphosphate (MNXM11) = hapalindole U (MNXM1100515) + dimethylallyl diphosphate (MNXM132)
Mass and charge balanced.
Compounds:
- ambiguine H (MNXM1100471; chebi:229756), C26H33N2, charge 1, SMILES C#[N+][C@@H]1[C@@H]2C3=C(C(C)(C)C=C)NC4=C3C(=CC=C4)C(C)(C)[C@H]2CC[C@]1(C)C=C
- diphosphate (MNXM11; chebi:33019), HO7P2, charge -3, SMILES [H]OP(=O)([O-])OP(=O)([O-])[O-]
- hapalindole U (MNXM1100515; seedM:cpd32471), C21H25N2, charge 1, SMILES C#[N+][C@@H]1[C@@H]2C3=CNC4=CC=CC(=C43)C(C)(C)[C@H]2CC[C@]1(C)C=C
- dimethylallyl diphosphate (MNXM132; chebi:57623), C5H9O7P2, charge -3, SMILES CC(C)=CCOP(=O)([O-])OP(=O)([O-])[O-]
EC numbers: 2.5.1.M17

The same reaction in each source database:
- ModelSEED rxn44741: DMAPP + hapalindole U = PPi + H+ + ambiguine H
